Chlorobenzoate Degradation

ModelSEED biochemistry holds 20 reactions in this class.

Broader classes: Chloroaromatic Compound Degradation; Chlorinated Compound Degradation; Aromatic Compound Degradation; Degradation/Utilization/Assimilation

Narrower classes: 3-Chlorobenzoate Degradation

Pathways whose reactions all fall in this class (6):
- 2-chlorobenzoate degradation (1 reactions)
- 3,4-dichlorobenzoate degradation (4 reactions)
- 3-chlorobenzoate degradation I (via chlorocatechol) (4 reactions)
- 3-chlorobenzoate degradation II (via protocatechuate) (7 reactions)
- 3-chlorobenzoate degradation III (via gentisate) (2 reactions)
- 4-chlorobenzoate degradation (4 reactions)